EC 2.3.1.15: glycerol-3-phosphate 1-O-acyltransferase (BRENDA) (part 5 of 8)
Reaction: acyl-CoA + sn-glycerol 3-phosphate = CoA + 1-acyl-sn-glycerol 3-phosphate

Takeuchi, K.; Reue, K. Biochemistry, physiology, and genetics of GPAT, AGPAT, and lipin enzymes in triglyceride synthesis (2009), Am. J. Physiol. Endocrinol. Metab., 296, E1195-E1209.
Organisms: Homo sapiens, Mus musculus, Rattus norvegicus
Protein: GPAT3 (Q53EU6), GPAT4 (Q86UL3) [Homo sapiens]; Gpat2 (Q14DK4), Gpam (Q61586), Gpat3 (Q8C0N2), Gpat4 (Q8K2C8) [Mus musculus]; Gpam (P97564) [Rattus norvegicus]
Substrates and products: in biochemical studies, saturated fatty acyl-CoAs are preferred approximately 2fold over unsaturated fatty acyl-CoAs as GPAT1 substrates. Esterification occurs at the sn-1 position of glycerol 3-phosphate [Rattus norvegicus]
KM: insulin treatment of rat primary adipocytes acutely increases the Km and Vmax of GPAT1 for its substrates, which may be mediated through protein phosphorylation [Rattus norvegicus]
Specific activity: GPAT2 activity constitutes 60% of GPAT activity in purified mitochondria from wild-type mouse liver [Mus musculus]
Function: malfunction (GPAT1 -/- mice contain reduced amounts of C16:0 and increased C18:0 and C18:1 in liver phosphatidylcholine and phosphatidylethanolamine. Phosphatidylcholine and phosphatidylethanolamine in Gpat1-/- liver also contain 40% more C20:4 at the sn-2 position, suggesting that esterification at the sn-2 position is influenced by fatty acids at the sn-1 position. GPAT1 overexpression in liver of mice leads to increased incorporation of C16:0 fatty acids into lysophosphatidic acid, diacylglycerol, triacylglycerol) [Mus musculus]; malfunction (GPAT1 overexpression in rat primary hepatocytes results in the increased incorporation of exogenous fatty acids into triacylglycerol and phospholipids and reduced rate of beta-oxidation) [Rattus norvegicus]; malfunction (GPAT1-deficient mice fed a high-fat/high sucrose diet have reduced hepatic triacylglycerol but increased plasma beta-hydroxybutyrate and liver acylcarnitine levels, suggesting enhanced beta-oxidation. In the high-fat-fed GPAT1-deficient mice, elevated beta-oxidation is associated with increased hepatic acyl-CoA content and activation state of AMP-activated protein kinase. These results suggest that enhanced beta-oxidation represents increased energy flow to fatty acid oxidation caused by a blockage of the glycerolipid synthesis pathway. In GPAT1-overexpressing mice, liver fatty acid oxidation measured ex vivo is decreased. Due to the enhanced beta-oxidation in Gpat1-/- mice, liver mitochondria exhibit a greater mitochondrial dysfunction (oxidative stress, increased hepatocyte apoptosis, lower level odf DNA repair genes)) [Mus musculus]; malfunction (GPAT3 overexpression in human embryonic kidney (HEK)-293 cells leads to increased incorporation of exogenous oleic acid into triacylglycerol but not into phospholipids. GPAT3 overexpression in HEK-293 cells increases phosphorylation of p70 S6 kinase and 4E-binding protein 1 in an mTOR (mammalian target of rapamycin)-dependent manner, suggesting the possible involvement of lipid intermediates of TAG synthesis, such as lysophosphatidic acid and phosphatidic acid (PA), in the mTOR pathway) [Homo sapiens]; malfunction (Gpat4-/- mice have severely impaired lactation, a reduced size and number of alveoli, reduced numbers of fat droplets in mammary gland, and reduced triacylglycerol and diacylglycerol content in milk. Gonadal white adipose tissue mass and plasma leptin levels are reduced in Gpat4-/- mice, and subdermal adipose tissue, is nearly absent. The reduced body weight of Gpat4-/- mice is associated with increased energy expenditure) [Mus musculus]; malfunction (in GPAT1-overexpressing rats, hepatic acyl-CoA content and plasma beta-hydroxybutyrate concentration are similar to those of control rats) [Rattus norvegicus]; physiological function (a 60% knockdown of Gpat3 mRNA in 3T3-L1 cells with small interfering (si)RNA results in a 55% decrease in fatty acid incorporation into lysophosphatidic acid. Gpat1 mRNA levels also show a large induction during 3T3-L1 adipocyte differentiation, suggesting that this isoform also contributes to GPAT activity in adipocytes) [Mus musculus]; physiological function (Gpat1 mRNA levels increase more than 20fold in mouse liver in an insulin-dependent manner by refeeding of a high-carbohydrate diet after fasting, which is associated with active hepatic lipogenesis) [Mus musculus]; physiological function (Gpat3 mRNA levels in ob/ob mice are decreased by 70% in white adipose tissue and increased 2fold in liver compared with wild-type animals. Treatment of ob/ob mice with rosiglitazone, a potent peroxisome proliferator-activated receptor (PPAR)gamma agonist, increases Gpat3, but not Gpat1, mRNA in white adipose tissue, suggesting that Gpat3 is a PPARgamma target gene) [Mus musculus]; physiological function (in contrast to Gpat1, Gpat2 mRNA does not increase in liver of rats refed a high-sucrose diet after fasting, suggesting less contribution of GPAT2 to diet-induced hepatic TAG synthesis) [Rattus norvegicus]
Function: physiological function (in contrast to other GPATs, GPAT4 overexpression does not increase incorporation of exogenous fatty acids into triacylglycerol in HEK-293 and COS-7 cells, suggesting that lysophosphatidic acid and phosphatidic acid produced from the GPAT4 pathway may consist of a separate pool from that utilized for triacylglycerol synthesis) [Homo sapiens]; physiological function (the mouse Gpat1 gene promoter region contains three sterol regulatory elements responsible for SREBP-1-mediated transactivation. Ectopic expression of SREBP-1c in 3T3-L1 adipocytes or in liver of transgenic mice dramatically increases Gpat1 mRNA) [Mus musculus]
Localisation: endoplasmic reticulum [Mus musculus, Homo sapiens]; mitochondrion [Mus musculus]
Source tissue: 3T3-L1 cell (Gpat3 mRNA increases 60fold during differentiation of 3T3-L1 preadipocytes to mature adipocytes, suggesting a critical role in adipocytes) [Mus musculus]; adipocyte [Rattus norvegicus]; adipose tissue (moderate expression) [Homo sapiens]; adipose tissue (highest expression in white adipose tissue, moderate in brown adipose tissue) [Mus musculus]; brain (low expression) [Homo sapiens]; brain (moderate expression) [Mus musculus]; brown adipose tissue (high expression) [Mus musculus]; cerebellum (moderate expression) [Homo sapiens]; enteric nervous system (moderate expression) [Mus musculus]; epididymis (highest expression) [Mus musculus]; heart (high expression) [Homo sapiens]; heart (low expression) [Mus musculus]; heart (moderate expression) [Mus musculus]; HEK-293 cell [Homo sapiens]; intestine (moderate expression) [Mus musculus]; kidney (high expression) [Homo sapiens]; kidney (moderate expression) [Mus musculus]; liver [Mus musculus]; liver (low expression) [Homo sapiens]; liver (moderate expression) [Mus musculus]; liver (mRNA expression is induced by insulin) [Mus musculus]; lung (moderate expression) [Mus musculus, Homo sapiens]; skeletal muscle (high expression) [Homo sapiens]; skeletal muscle (low expression) [Mus musculus]; skeletal muscle (moderate expression) [Mus musculus]; small intestine (highest expression) [Mus musculus]; spleen (low expression) [Homo sapiens]; spleen (moderate expression) [Mus musculus]; stomach (moderate expression) [Mus musculus]; testis (high expression) [Homo sapiens, Mus musculus]; thyroid (high expression) [Homo sapiens]; white adipose tissue (moderate expression) [Mus musculus]
Post-translational modification: phosphoprotein (insulin treatment of rat primary adipocytes acutely increases the Km and Vmax of GPAT1 for its substrates, which may be mediated through protein phosphorylation) [Rattus norvegicus]
Molecular weight: 50000 Da (calculated from cDNA) [Mus musculus, Homo sapiens]; 52000 Da (calculated from cDNA) [Mus musculus, Homo sapiens]
Purification: GPAT1 from rat is purified to homogeneity [Rattus norvegicus, Mus musculus]
Names used: glycerol-3-phosphate acyltransferase 1 (four isoenzymes are identified in mammals) [Rattus norvegicus, Mus musculus]; glycerol-3-phosphate acyltransferase 2 (four isoenzymes are identified in mammals) [Rattus norvegicus, Mus musculus]; glycerol-3-phosphate acyltransferase 3 (four isoenzymes are identified in mammals) [Mus musculus, Homo sapiens]; glycerol-3-phosphate acyltransferase 4 (four isoenzymes are identified in mammals) [Mus musculus, Homo sapiens]; GPAT1 [Rattus norvegicus, Mus musculus]; GPAT2 [Rattus norvegicus, Mus musculus]; GPAT3 [Mus musculus, Homo sapiens]; GPAT4 [Mus musculus, Homo sapiens]

Bronnikov, G.E.; Aboulaich, N.; Vener, A.V.; Stralfors, P. Acute effects of insulin on the activity of mitochondrial GPAT1 in primary adipocytes (2008), Biochem. Biophys. Res. Commun., 367, 201-207.
Organisms: Rattus norvegicus
Substrates and products: palmitoyl-CoA + glycerol 3-phosphate -> CoA + 1-palmitoyl-glycerol 3-phosphate
Inhibitors (-): palmitoyl-CoA
IC50: 0.0945 mM for palmitoyl-CoA (with addition of insulin); 0.126 mM for palmitoyl-CoA (without addition of insulin)
KM: 0.007 mM for palmitoyl-CoA (value below 0.007 mM, fixed substrate concentration: 0.002 mM glycerol-3-phosphate, without addition of insulin, Vmax: 2.4 nmol/min/mg); 0.0264 mM for palmitoyl-CoA (fixed substrate concentration: 0.002 mM glycerol-3-phosphate, with addition of insulin, Vmax: 14.1 nmol/min/mg); 3.9 mM for glycerol 3-phosphate (fixed substrate concentration: 0.08 mM palmitoyl-CoA, without addition of insulin, Vmax: 6.1 nmol/min/mg); 7.2 mM for glycerol 3-phosphate (fixed substrate concentration: 0.02 mM palmitoyl-CoA, with addition of insulin, Vmax: 7.2 nmol/min/mg); 16.4 mM for glycerol 3-phosphate (fixed substrate concentration: 0.08 mM palmitoyl-CoA, with addition of insulin, Vmax: 16.6 nmol/min/mg)
Function: physiological function (treatment of primary rat adipocytes with insulin acutely affects the activity of mtGPAT1 by increasing VMAX and KM for the substrates glycerol-3-phosphate and palmitoyl-CoA)
Localisation: mitochondrion
Source tissue: adipocyte
Post-translational modification: phosphoprotein (proteolytic cleavage of isolated mitochondrial membranes and mass spectrometric peptide sequencing identify in vivo phosphorylation of serine 632 and serine 639 in mtGPAT1. These phosphorylation sites correspond to casein kinase-2 consensus sequences)
pH optimum: 7.4 (assay)
Temperature optimum: 30 °C (assay)
Names used: mtGPAT1

Hiromasa, Y.; Yan, X.; Roche, T.E. Specific ion influences on self-association of pyruvate dehydrogenase kinase isoform 2 (PDHK2), binding of PDHK2 to the L2 lipoyl domain, and effects of the lipoyl group-binding site inhibitor, Nov3r (2008), Biochemistry, 47, 2312-2324.
Organisms: Mus musculus
Function: malfunction (T-lymphocyte proliferation is inhibited and activation induced apoptosis is increased in GPAT-1 knockout mice. Th-1 (IL-2 and IFN-gamma) cytokine secretion is reduced, and Th-2 (IL-4 and IL-10) cytokine secretion is increased. An increased arachidonate content and subsequent increased prostaglandin E2 secretion is shown in knockout mice, which may inhibit T-lymphocyte proliferation)
Names used: glycerol-3-phosphate acyltransferase-1; GPAT-1

Yoshida, M.; Harada, N.; Yamamoto, H.; Taketani, Y.; Nakagawa, T.; Yin, Y.; Hattori, A.; Zenitani, T.; Hara, S.; Yonemoto, H.; Nakamura, A.; Nakano, M.; Mawatari, K.; Teshigawara, K.; Arai, H.; Hosaka, T.; Takahashi, A.; Yoshimoto, K.; Nakaya, Y. Identification of cis-acting promoter sequences required for expression of the glycerol-3-phosphate acyltransferase 1 gene in mice (2009), Biochim. Biophys. Acta, 1791, 39-52.
Organisms: Mus musculus
Function: physiological function (cis-acting promoter sequences for the mouse GPAT1 gene are identified: promoter 1a which includes part of the classical sequence and the downstream promoter 1b. Promoter 1a facilitates transcription of two alternative GPAT1 transcript variants, GPAT1-V1 and V2, while promoter 1b produces a third transcript variant, GPAT1-V3)
Source tissue: brain; heart; hepatocyte; kidney; liver; spleen; testis
Names used: glycerol-3-phosphate acyltransferase 1; GPAT1

Bratschi, M.W.; Burrowes, D.P.; Kulaga, A.; Cheung, J.F.; Alvarez, A.L.; Kearley, J.; Zaremberg, V. Glycerol-3-phosphate acyltransferases gat1p and gat2p are microsomal phosphoproteins with differential contributions to polarized cell growth (2009), Eukaryot. Cell, 8, 1184-1196.
Organisms: Saccharomyces cerevisiae
Protein: possesses two GPAT
Function: malfunction (loss of function of Gat1p and Gat2p is masked by the compensatory effect of their redundant partner. The complete lack of GPAT results in cell death, with multibudded cells containing divided nuclei); physiological function (overexpression Gat1p in the absence of endogenous GPATs results in elongated cells with a normal cortical edoplasmic reticulum positioned underneath the plasma membrane, while excess Gat2p results in larger and round cells with an irregular layout of membranes, with pronounced invaginations also affecting the plasma membrane morphology)
Localisation: microsome (subcellular localization of Gat1p and Gat2p are compared using fluorescence microscopy and subcellular fractionation using equilibrium density gradients. Gat1p and Gat2p overlap mostly in their localization and are microsomal GPATs, localized to both perinuclear and cortical endoplasmic reticula in actively proliferating cells)
Post-translational modification: phosphoprotein
Names used: GAT1p; GAT2p; glycerol-3-phosphate acyltransferase 1; GPAT

Wydysh, E.A.; Medghalchi, S.M.; Vadlamudi, A.; Townsend, C.A. Design and synthesis of small molecule glycerol 3-phosphate acyltransferase inhibitors (2009), J. Med. Chem., 52, 3317-3327.
Organisms: Homo sapiens
Substrates and products: glycerol 3-phosphate + palmitoyl-CoA -> CoA + 1-palmitoyl-sn-glycerol 3-phosphate
Inhibitors (-): 2-(2-phenylethylsulfonamido)benzoic acid; 2-(4-chlorophenylsulfonamido)benzoic acid; 2-(hexadecylsulfonamido)benzoic acid; 2-(methylsulfonamido)benzoic acid; 2-(nonylsulfonamido)benzoic acid; 2-(nonylsulfonamido)benzylphosphonic acid; 2-(octylsulfonamido)phenylphosphonic acid; 2-(pentylsulfonamido)benzylphosphonic acid; 2-(phenylmethylsulfonamido)benzoic acid; 2-(phenylsulfonamido)benzoic acid; 2-(tetradecylsulfonamido)benzoic acid; 3-(2-phenylethylsulfonamido)benzoic acid; 3-(4-chlorophenylsulfonamido)benzoic acid; 3-(nonylsulfonamido)benzoic acid; 3-(nonylsulfonamido)benzylphosphonic acid; 3-(nonylsulfonamidomethyl)benzoic acid; 3-(octylsulfonamido)phenylphosphonic acid; 3-(pentylsulfonamido)benzylphosphonic acid; 3-(pentylsulfonamidomethyl)benzoic acid; 3-(phenylmethylsulfonamido)benzoic acid; 3-(phenylsulfonamido)benzoic acid; 4-(2-phenylethylsulfonamido)benzoic acid; 4-(4-chlorophenylsulfonamido)benzoic acid; 4-(nonylsulfonamido)benzoic acid; 4-(nonylsulfonamido)benzylphosphonic acid; 4-(nonylsulfonamidomethyl)benzoic acid; 4-(octylsulfonamido)phenylphosphonic acid; 4-(pentylsulfonamido)benzylphosphonic acid; 4-(pentylsulfonamidomethyl)benzoic acid; 4-(phenylmethylsulfonamido)benzoic acid; 4-(phenylsulfonamido)benzoic acid; 5-chloro-2-(nonylsulfonamido)benzoic acid; 5-fluoro-2-(octylsulfonamido)benzoic acid; 5-hydroxy-2-(octylsulfonamido)benzoic acid
IC50: 0.0174 mM for 2-(tetradecylsulfonamido)benzoic acid; 0.0183 mM for 2-(hexadecylsulfonamido)benzoic acid; 0.0247 mM for 2-(nonylsulfonamido)benzoic acid (demonstrates the greatest inhibitory activity); 0.0318 mM for 5-chloro-2-(nonylsulfonamido)benzoic acid; 0.0628 mM for 3-(nonylsulfonamido)benzylphosphonic acid; 0.0665 mM for 4-(nonylsulfonamidomethyl)benzoic acid; 0.0724 mM for 3-(octylsulfonamido)phenylphosphonic acid; 0.0736 mM for 2-(octylsulfonamido)phenylphosphonic acid; 0.0739 mM for 3-(nonylsulfonamido)benzoic acid; 0.0757 mM for 3-(4-chlorophenylsulfonamido)benzoic acid; 0.0811 mM for 2-(nonylsulfonamido)benzylphosphonic acid; 0.0813 mM for 4-(nonylsulfonamido)benzylphosphonic acid; 0.0835 mM for 3-(nonylsulfonamidomethyl)benzoic acid; 0.0889 mM for 4-(nonylsulfonamido)benzoic acid; 0.089 mM for 5-fluoro-2-(octylsulfonamido)benzoic acid; 0.0953 mM for 4-(octylsulfonamido)phenylphosphonic acid; 0.107 mM for 2-(4-chlorophenylsulfonamido)benzoic acid; 0.108 mM for 4-(4-chlorophenylsulfonamido)benzoic acid; 0.116 mM for 5-hydroxy-2-(octylsulfonamido)benzoic acid; 0.129 mM for 4-(nonylsulfonamidomethyl)benzoic acid; 0.129 mM for 2-(pentylsulfonamido)benzylphosphonic acid; 0.132 mM for 2-(methylsulfonamido)benzoic acid; 0.138 mM for 3-(phenylsulfonamido)benzoic acid; 0.14 mM for 2-(phenylmethylsulfonamido)benzoic acid; 0.141 mM for 3-(pentylsulfonamido)benzylphosphonic acid; 0.146 mM for 2-(phenylsulfonamido)benzoic acid; 0.148 mM for 4-(pentylsulfonamido)benzylphosphonic acid; 0.151 mM for 4-(phenylsulfonamido)benzoic acid; 0.152 mM for 2-(2-phenylethylsulfonamido)benzoic acid; 0.164 mM for 3-(2-phenylethylsulfonamido)benzoic acid; 0.178 mM for 3-(phenylmethylsulfonamido)benzoic acid; 0.206 mM for 4-(2-phenylethylsulfonamido)benzoic acid; 0.217 mM for 4-(pentylsulfonamidomethyl)benzoic acid; 0.221 mM for 4-(phenylmethylsulfonamido)benzoic acid; 0.252 mM for 4-(pentylsulfonamidomethyl)benzoic acid; 0.31 mM for 3-(pentylsulfonamidomethyl)benzoic acid
Names used: glycerol-3-phosphate acyltransferase; mtGPAT

Karlsson, E.A.; Wang, S.; Shi, Q.; Coleman, R.A.; Beck, M.A. Glycerol-3-phosphate acyltransferase 1 is essential for the immune response to infection with coxsackievirus B3 in mice (2009), J. Nutr., 139, 779-783.
Organisms: Mus musculus
Function: malfunction (livers and hearts from mice deficient in GPAT1 (Gpat1 -/-) have a decreased content of glycerolipid intermediates and triacylglycerol, an altered composition of liver phospholipids, and elevated markers of oxidative stress. Compared with control C57BL/6 mice, infection of Gpat1 -/- mice with coxsackievirus B3 results in higher mortality, an 50% increase in heart pathology, a significant increase in liver viral titers, and a 100fold increase in heart viral titers. Heart mRNA levels for proinflammatory cytokines TNF-alpha, IL-6, and IL-1B are increased in the Gpat1-/- mice. Loss of Gpat1 also results in dysregulation of specific immune cells)
Application: medicine (lack of GPAT1 activity affects both innate and adaptive immune mechanisms)
Names used: glycerol-3-phosphate acyltransferase 1; GPAT1

Pellon-Maison, M.; Garcia, C.F.; Cattaneo, E.R.; Coleman, R.A.; Gonzalez-Baro, M.R. Macrobrachium borellii hepatopancreas contains a mitochondrial glycerol-3-phosphate acyltransferase which initiates triacylglycerol biosynthesis (2009), Lipids, 44, 337-344.
Organisms: Macrobrachium borellii
Substrates and products: oleoyl-CoA + sn-glycerol 3-phosphate -> CoA + 1-oleoyl-sn-glycerol 3-phosphate; palmitoyl-CoA + sn-glycerol 3-phosphate -> CoA + 1-palmitoleoyl-sn-glycerol 3-phosphate (preferred substrate is palmitoyl-CoA)
Activators (+): Polymyxin B
Inhibitors (-): palmitoleoyl-CoA (shows substrate inhibition, therfore Km value is not determined)
KM: 0.0312 mM for oleoyl-CoA (Vmax value calculated with oleoyl-CoA as a substrate is 4fold lower than the value obtained with palmitoyl-CoA)
Specific activity: 0.000023 µmol/min/mg (specific activity in total homogenate); 0.0000342 µmol/min/mg (specific activity in microsomes); 0.000322 µmol/min/mg (specific activity in mitochondria)
Localisation: mitochondrion (higly active in mitochondria)
Source tissue: hepatopancreas (in hepatopancreas mitochondria, a GPAT activity with characteristics similar to those of mammalian GPAT1 is identified)
Molecular weight: 70000 Da (SDS-PAGE)
pH optimum: 7.4 (assay at)
Temperature optimum: 30 °C (assay at)
Stability: since enzyme is unstable after long freezing periods, all experiments are performed within two weeks of fractionation
Purification: enzyme is isolated using subcellular fractions
Names used: glycerol-3-phosphate acyltransferase; GPAT

Gidda, S.K.; Shockey, J.M.; Rothstein, S.J.; Dyer, J.M.; Mullen, R.T. Arabidopsis thaliana GPAT8 and GPAT9 are localized to the ER and possess distinct ER retrieval signals: functional divergence of the dilysine ER retrieval motif in plant cells (2009), Plant Physiol. Biochem., 47, 867-879.
Organisms: Arabidopsis thaliana
Protein: GPAT8 (Q5XF03), GPAT9 (Q8GWG0)
Localisation: endoplasmic reticulum (differential permeabilization experiments indicate that their N- and C-termini are oriented towards the cytosol. GPAT8 possesses a divergent type of dilysine motif -KK-COOH which only functions effectively when additional upstream residues are included to provide the proper protein context); endoplasmic reticulum (differential permeabilization experiments indicate that their N- and C-termini are oriented towards the cytosol. GPAT9 possesses a hydrophobic pentapeptide motif (-f-X-X-K/R/D/E-f-, where f are large hydrophobic amino acid residues))
Cloning: expressed as a myc-epitope-tagged fusion protein in Tobacco suspension cultured cells
Names used: GPAT8; GPAT9

Ruiz-Lopez, N.; Garces, R.; Harwood, J.L.; Martinez-Force, E. Characterization and partial purification of acyl-CoA:glycerol 3-phosphate acyltransferase from sunflower (Helianthus annuus L.) developing seeds (2009), Plant Physiol. Biochem., 48, 73-80.
Organisms: Helianthus annuus
Substrates and products: linoleoyl-CoA + glycerol 3-phosphate -> CoA + 1-linoleoyl-glycerol 3-phosphate (preferred substrate linoleoyl-CoA (equal to palmitoyl-CoA)); linoleoyl-CoA + glycerol 3-phosphate -> CoA + 1-linoleoyl-glycerol 3-phosphate (and palmitoyl-CoA, best substrates); oleoyl-CoA + glycerol 3-phosphate -> CoA + 1-oleoyl-glycerol 3-phosphate; oleoyl-CoA + glycerol 3-phosphate -> CoA + 1-oleoyl-glycerol 3-phosphate (moderate activity with oleoyl-CoA); palmitoyl-CoA + glycerol 3-phosphate -> CoA + 1-palmitoyl-glycerol 3-phosphate (preferred substrate palmitoyl-CoA (equal to linoleoyl-CoA)); palmitoyl-CoA + glycerol 3-phosphate -> CoA + 1-palmitoyl-glycerol 3-phosphate (and lineoyl-CoA, best substrates); stearoyl-CoA + glycerol 3-phosphate -> CoA + 1-stearoyl-glycerol 3-phosphate
Activators (+): EDTA (10 mM, enhances activity, relative activity: 143%)
Inhibitors (-): Mg2+ (2 mM, 87% residual activity; slightly decreases activity, relative activity: 87.5% (2 mM), 37% (5 mM)); Mn2+ (2 mM, 82% residaul activity; slightly decreases activity, relative activity: 81.5% (2 mM))
KM: 0.354 mM for glycerol 3-phosphate; 0.354 mM for glycerol 3-phosphate (pH 7.5, 30°C)
Specific activity: maximum value for GPAT activity identified between 15 and 20 days after flowering; 0.037 µmol/min/mg (pH 7.5, 30°C)
Localisation: microsome; microsome (GPAT is prepared from microsomes)
Source tissue: seed
Molecular weight: 60100 Da (SDS-PAGE)
pH optimum: 7.5; 7.5 (assay at and optimal pH)
Temperature optimum: 30 °C (assay at)
Purification: high solubilisation is achieved using 0.75% Tween80 and the solubilised GPAT is partially purified by ion-exchange chromatography using a Hi-Trap DEAE FF column, followed by gel filtration chromatography using a Superose 12 HR column; partial
Names used: glycerol-3-phosphate acyltransferase; GPAT

Nakagawa, T.; Harada, N.; Miyamoto, A.; Kawanishi, Y.; Yoshida, M.; Shono, M.; Mawatari, K.; Takahashi, A.; Sakaue, H.; Nakaya, Y. Membrane topology of murine glycerol-3-phosphate acyltransferase 2 (2012), Biochem. Biophys. Res. Commun., 418, 506-511.
Organisms: Mus musculus
Protein: Gpat2 (Q14DK4)
Localisation: membrane (exogenously expressed protein. Isoform GPAT2 protein has two transmembrane segments and the N-terminal and C-terminal regions face the cytoplasm. The enzymatically active motifs I-III of the GPAT2 protein face the cytosol, while motif IV is within the membrane)
Cloning: expression in HEK-293 cell
Names used: GPAT2

Wydysh, E.A.; Vadlamudi, A.; Medghalchi, S.M.; Townsend, C.A. Design, synthesis, and biological evaluation of conformationally constrained glycerol 3-phosphate acyltransferase inhibitors (2010), Bioorg. Med. Chem., 18, 6470-6479.
Organisms: Cucurbita moschata, Homo sapiens
Protein: ATS1 (P10349) [Cucurbita moschata]
Substrates and products: glycerol 3-phosphate + palmitoyl-CoA -> CoA + 1-palmitoyl-sn-glycerol 3-phosphate [Homo sapiens, Cucurbita moschata]
Inhibitors (-): (+-)-2-(2-hydroxy-3-(octylsulfonamido)-cyclopentyl)acetic acid [Cucurbita moschata]; (+-)-2-(2-hydroxy-3-(octylsulfonamido)-cyclopentyl)acetic acid (8% inhibition at 40 microg/ml) [Homo sapiens]; (+-)-2-hydroxy-3-(octylsulfonamido)-cyclohexanecarboxylic acid [Cucurbita moschata]; (+-)-2-hydroxy-3-(octylsulfonamido)-cyclohexanecarboxylic acid (36% inhibition at 40 microg/ml) [Homo sapiens]; (+-)-2-hydroxy-3-(octylsulfonamido)-cyclopentane carboxylic acid (97% inhibition at 40 microg/ml) [Homo sapiens]; (+-)-2-hydroxy-3-(octylsulfonamido)-cyclopentanecarboxylic acid (3% inhibition at 40 microg/ml) [Homo sapiens]; (1S,2R,3R)-2-hydroxy-3-[(octylsulfonyl)amino]cyclopentanecarboxylic acid [Cucurbita moschata]; (1S,2S,3S)-2-hydroxy-3-[(octylsulfonyl)amino]cyclopentanecarboxylic acid [Cucurbita moschata]; 2-(nonylsulfonamido)benzoic acid [Cucurbita moschata]; 2-(nonylsulfonamido)benzoic acid (97% inhibition at 40 microg/ml) [Homo sapiens]; cyclopentyl and cyclohexyl scaffolds may be occluded from the enzyme active site by two protein loops that sterically guard the phosphate binding region [Homo sapiens]
IC50: 0.0247 mM for 2-(nonylsulfonamido)benzoic acid (pH not specified in the publication, temperature not specified in the publication) [Homo sapiens]; 0.164 mM for (+-)-2-hydroxy-3-(octylsulfonamido)-cyclohexanecarboxylic acid (pH not specified in the publication, temperature not specified in the publication) [Homo sapiens]; 0.255 mM for (+-)-2-hydroxy-3-(octylsulfonamido)-cyclopentane carboxylic acid (pH not specified in the publication, temperature not specified in the publication) [Homo sapiens]; 0.295 mM for (+-)-2-(2-hydroxy-3-(octylsulfonamido)-cyclopentyl)acetic acid (pH not specified in the publication, temperature not specified in the publication) [Homo sapiens]; 0.324 mM for (+-)-2-hydroxy-3-(octylsulfonamido)-cyclopentanecarboxylic acid (pH not specified in the publication, temperature not specified in the publication) [Homo sapiens]
Crystal structure: docking experiments with the soluble squash chloroplast enzyme crystal structure, PDB code 1k30, and inhibitors (1S,2R,3R)-2-hydroxy-3-[(octylsulfonyl)amino]cyclopentanecarboxylic acid, (+-)-2-hydroxy-3-(octylsulfonamido)-cyclohexanecarboxylic acid, (1S,2S,3S)-2-hydroxy-3-[(octylsulfonyl)amino]cyclopentanecarboxylic acid, and (+-)-2-(2-hydroxy-3-(octylsulfonamido)-cyclopentyl)acetic acid. Cyclopentyl and cyclohexyl scaffolds of the inhibitors may be occluded from the enzyme active site by two protein loops that sterically guard the phosphate binding region [Cucurbita moschata]

Marr, N.; Foglia, J.; Terebiznik, M.; Athenstaedt, K.; Zaremberg, V. Controlling lipid fluxes at glycerol-3-phosphate acyltransferase step in yeast: unique contribution of Gat1p to oleic acid-induced lipid particle formation (2012), J. Biol. Chem., 287, 10251-10264.
Organisms: Saccharomyces cerevisiae
Protein: GPT2 (P36148) (isoform Gat1/Gpt2)
Activators (+): oleate (presence of oleate induces dephosphorylation of isoform Gat1p as well as an increment in its levels. In presence of oleate, Gat1p crescent structures are formed which are connected with the endoplasmic reticulum and are intimately associated with lipid particles)
Function: physiological function (yeast strains lacking isoform Gat1p are sensitive to oleate and fail to accumulate lipid particles induced by this unsaturated fatty acid)
Expression: up-regulated (presence of oleate induces dephosphorylation of isoform Gat1p as well as an increment in its levels)
Post-translational modification: phosphoprotein (presence of oleate induces dephosphorylation of isoform Gat1p)
Names used: Gat1; Gpt2

Li, X.C.; Zhu, J.; Yang, J.; Zhang, G.R.; Xing, W.F.; Zhang, S.; Yang, Z.N. Glycerol-3-phosphate acyltransferase 6 (GPAT6) is important for tapetum development in Arabidopsis and plays multiple roles in plant fertility (2012), Mol. Plant, 5, 131-142.
Organisms: Arabidopsis thaliana
Protein: isoform GPAT6
Function: physiological function (the knockout mutant causes a massive reduction in seed production. The ablation of enzyme function causes defective tapetum development with reduced endoplasmic reticulum profiles in the tapetum, which largely lead to the abortion of pollen grains and defective pollen wall formation. Pollen germination and pollen tube elongation are affected in the mutant plants. Isoforms GPAT6 and GPAT1 make joint effects on the release of microspores from tetrads and stamen filament elongation)
Source tissue: microspore (high expression during anther development); tapetum (high expression during anther development)
Names used: GPAT6

Stapleton, C.; Mashek, D.; Wang, S.; Nagle, C.; Cline, G.; Thuillier, P.; Leesnitzer, L.; Li, L.; Stimmel, J.; Shulman, G.; Coleman, R. Lysophosphatidic acid activates peroxisome proliferator activated receptor-gamma in CHO cells that over-express glycerol 3-phosphate acyltransferase-1 (2011), PLoS ONE, 6, e18932.
Organisms: Rattus norvegicus
Protein: Gpam (P97564)
Function: physiological function (upon stable overexpression of isoform Gpat1, lysophosphatidic acid levels in CHO-GPAT1 cells are 6fold higher than in wild-type CHO cells, and the mRNA abundance of CD36, a target of peroxisome proliferator activated receptor PPARgamma, is 2fold higher. PPARgamma activity is higher in the cells that overexpress isoform GPAT1. PPARgamma activity is further enhanced in CHO-GPAT1 cells treated with the PPARgamma ligand troglitazone. Extracellular LPA, phosphatidic acid or a membrane-permeable diacylglycerol have no effect)

Cattaneo, E.R.; Pellon-Maison, M.; Rabassa, M.E.; Lacunza, E.; Coleman, R.A.; Gonzalez-Baro, M.R. Glycerol-3-phosphate acyltransferase-2 is expressed in spermatic germ cells and incorporates arachidonic acid into triacylglycerols (2012), PLoS ONE, 7, e42986.
Organisms: Rattus norvegicus
Protein: Gpat2 (D3ZI76)
Substrates and products: arachidonoyl-CoA + sn-glycerol 3-phosphate -> CoA + 1-arachidonoyl-sn-glycerol 3-phosphate; docosahexaenoyl-CoA + sn-glycerol 3-phosphate -> CoA + 1-docosahexaenoyl-sn-glycerol 3-phosphate; eicosapentaenoyl-CoA + sn-glycerol 3-phosphate -> CoA + 1-eicosapentaenoyl-sn-glycerol 3-phosphate; linoleoyl-CoA + sn-glycerol 3-phosphate -> CoA + 1-linoleoyl-sn-glycerol 3-phosphate; oleoyl-CoA + sn-glycerol 3-phosphate -> CoA + 1-oleoyl-sn-glycerol 3-phosphate; palmitoyl-CoA + sn-glycerol 3-phosphate -> CoA + 1-palmitoyl-sn-glycerol 3-phosphate
Function: physiological function (isoform GPAT2 overexpression in CHO-K1 cells increased arachidonoyl-CoA esterification and accumulation of triacylglycerols. GPAT2 expression is linked to arachidonoyl-CoA incorporation into triacylglycerols in spermatogenic germ cells)
Source tissue: spermatocyte; testis (expression only in primary spermatocytes. During rat sexual maturation, both the testicular TAG content and the arachidonic acid content in the triacylglycerol fraction peak at 30 days, matching the highest expression of Gpat2 mRNA and protein)
Cloning: expression in CHO-K1 cell
Names used: GPAT2

Gao, Q.; Shang, Y.; Huang, W.; Wang, C. Glycerol-3-phosphate acyltransferase contributes to triacylglycerol biosynthesis, lipid droplet formation, and host invasion in Metarhizium robertsii (2013), Appl. Environ. Microbiol., 79, 7646-7653.
Organisms: Metarhizium robertsii, Metarhizium robertsii ARSEF2575
Natural substrates and products: acyl-CoA + sn-glycerol 3-phosphate -> CoA + lysophosphatidic acid [Metarhizium robertsii, Metarhizium robertsii ARSEF2575]
Function: metabolism (the enzyme contributes to triacylglycerol biosynthesis, lipid droplet formation, and host invasion in Metarhizium robertsii) [Metarhizium robertsii]; physiological function (the enzyme is required for full virulence in Metarhizium robertsii) [Metarhizium robertsii]
Localisation: endoplasmic reticulum [Metarhizium robertsii]
Subunits: x * 84900, calculated from amino acid sequence [Metarhizium robertsii]
Molecular weight: 84900 Da (x * 84900, calculated from amino acid sequence) [Metarhizium robertsii]
pI: 9.6 (calculated from amino acid sequence) [Metarhizium robertsii]
Names used: 1-acyl-sn-glycerol-3-phosphate acyltransferase [Metarhizium robertsii]; AGPAT [Metarhizium robertsii]; GAT [Metarhizium robertsii]; glycerol-3-phosphate acyltransferase [Metarhizium robertsii]; GPAT [Metarhizium robertsii]